Regulon: SCO1135 regulon
Organism: Streptomyces coelicolor A3(2)
Source: Abasy Atlas

Repressed targets (4):
- SCO1135, TetR family transcriptional regulator: weak evidence
- SCO1134, oxidoreductase, iron-sulphur binding subunit: strong evidence
- SCO1133, oxidoreductase, molybdopterin binding subunit: strong evidence
- SCO1132, oxidoreductase: strong evidence
